# AT4G22214
Organism: Arabidopsis thaliana

Receptors in cell-cell communication lists:
1. NTL9 (Protein NTM1-like 9): listed by PlantPhoneDB; from IntAct